Category: Depression, Postpartum
Organism: Homo sapiens
Source: DisGeNet, disease

Members (7):
1. HP1BP3, HTR1A, MTHFR, OPRM1, PER2, SLC6A4, TTC9B